Organism: Homo sapiens

Complexes listed under this subunit:
[this subunit] x2 [PDB; PDB:4zes, PDB:3wbr, PDB:3wbp, PDB:4zet, PDB:3wbq]

Subunit: CLEC4C